Text mining of the figure suggests these Homo sapiens genes: BCL2, MCL1, FOS, BAX, JUN, ELK1, BMF, ATF2

Caption: JNK1 exerts kinase activity on several transcription factors and BCL2 family proteins through phosphorylation (P) or ubiquitination (U). Proliferation and inflammation are induced by phosphorylating members of the JUN and ATF2 protein family, as well as ELK-1. The NRF2 antioxidant response is triggered via phosphorylation of NRF2 at Ser40. Apoptosis is stimulated via the phosphorylation of BAX, BAK, BIM, BID, and BMF proteins as well as via p53 activation. Antiapoptotic proteins are also phosphorylated (and inactivated) by JNK1, which include BCL2, BCL-XL, and MCL-1, or ubiquitinated (c-FLIP). The kinase functions of p38α/β entail a similar effect on the NRF2 antioxidant response pathway as reported for JNK1. Inflammation is stimulated via phosphorylation of the AP-1 transcription factors of the FOS and C/EBP protein family. Proliferation and survival are promoted via activation of JUN and ATF2. Translation of newly transcribed genes is facilitated by phosphorylation of MSK1, MNK1, and MNK2. Differentiation is mediated via MEF2 activation by p38α/β. Additionally, p38α/β regulate the cell cycle by phosphorylation of MK2 and MK5
Paper: Tumor cell survival pathways activated by photodynamic therapy: a molecular basis for pharmacological inhibition strategies. Mans Broekgaarden, et al. Cancer Metastasis Rev. 2015;34:643-690. PMC4661210, F7
Pathway figure: JNK1 exerts kinase activity on several transcription factors and BCL2 family proteins through phosphorylation or ubiquitination
